EC 2.1.1.74: methylenetetrahydrofolate-tRNA-(uracil54-C5)-methyltransferase (FADH2-oxidizing) (BRENDA)
Reaction: 5,10-methylenetetrahydrofolate + uracil54 in tRNA + FADH2 = tetrahydrofolate + 5-methyluracil54 in tRNA + FAD
Class: Transferases > Transferring one-carbon groups > Methyltransferases
Synonyms: EC2.1.2.12, FDRTS, folate-dependent ribothymidyl synthase, folate-dependent tRNA methyltransferase, folate/FAD-dependent tRNA T54 methyltransferase, methylenetetrahydrofolate-transfer ribonucleate uracil 5-methyltransferase,, TRMFO, tRNA (m5U54)-methyltransferase, tRNA:m5U-54 MTase

Protein:
- Bacillus subtilis, Enterococcus faecalis, Bacillus cereus, Bacillus anthracis, Clostridium acidi-urici, Clostridium botulinum, Geobacillus stearothermophilus, Mycobacterium leprae, Mycobacterium tuberculosis, Rickettsia sp., Treponema palladium [Delk 1976, Delk 1979, Delk 1980, Chernyshev 2007, Hamdane 2011a, Hamdane 2011b, Hamdane 2010]
- gene trmFO; Thermotoga maritima [Cicmil 2008]
- strains ATCC 4698 and ATCC12698, formerly Micrococcus lysodeikticus; no activity in Micrococcus luteus [Delk 1976]
- trmFO (P39815); Bacillus subtilis [Urbonavicius 2005]
- trmFO (Q5SID2); Thermus thermophilus, Thermus thermophilus DSM 579 [Yamagami 2012, Yamagami 2016]
- trmFO (Q9WZJ3); Thermotoga maritima [Nishimasu 2009]

Reaction and mechanism:
- 5,10-methylenetetrahydrofolate + uracil54 in tRNA + NAD(P)H + H+ = tetrahydrofolate + 5-methyluracil54 in tRNA + NAD(P)+ (catalytic mechanism and active site structure, the methylene of MTHF is directly transferred onto U54, and then the exocyclic methylene of U54 is reduced by FADH2, overview); Thermotoga maritima [Nishimasu 2009]

Natural substrates and products:
- 5,10-methylenetetrahydrofolate + tRNA containing uridine at position 54 + FADH2 -> tetrahydrofolate + tRNA containing ribothymidine at position 54 + FAD; Thermotoga maritima [Nishimasu 2009]
- 5,10-methylenetetrahydrofolate + tRNA containing uridine at position 54 + FADH2 -> tetrahydrofolate + tRNA containing ribothymidine at position 54 + FAD (TrmFO is a methyltransferase that catalyzes the formation of 5-methyluridine or ribothymidine at position 54 in tRNA in some Gram-positive bacteria); Thermotoga maritima [Cicmil 2008]
- 5,10-methylenetetrahydrofolate + tRNA UpsiC + FADH2 -> tetrahydrofolate + tRNA TpsiC + FAD; Bacillus subtilis, Enterococcus faecalis, Bacillus cereus [Delk 1979]
- 5,10-methylenetetrahydrofolate + tRNA UpsiC + FADH2 -> tetrahydrofolate + tRNA TpsiC + FAD (post-transcriptional biosynthesis of ribothymidine in the tRNA); Bacillus subtilis, Enterococcus faecalis [Delk 1976, Delk 1980]

Substrates and products:
- assay method development and evaluation; Thermotoga maritima [Nishimasu 2009]
- the minimum substrate requirement exists in the T-arm structure. The positive determinants for TrmFO are the U54U55C56 sequence and G53-C61 base pair. The affinity of TrmFO for tRNA in the initial binding process is weak. The methylated tRNA is released before the structural change process. Residue A38 prevents incorrect methylation of U32 in the anticodon loop. The m1A58 modification clearly accelerates the TrmFO reaction, suggesting a synergistic effect of the 5U54,m1A58, and s2U54 modifications on 5s2U54 formation. No substrates: tRNAPhe mutants U55C, C56U, U59C, U60C, U60G, G53C/C61G, G53A/C61U, G53A/C61A, G53A, G53U, C61A, C61U; Thermus thermophilus, Thermus thermophilus DSM 579 [Yamagami 2012]
- 5,10-methylenetetrahydrofolate + tRNA containing uridine at position 54 + FADH2 -> tetrahydrofolate + tRNA containing ribothymidine at position 54 + FAD (tetrahydrofolate is sandwiched between the flavin ring of FAD and the imidazole ring of a His residue, the transferring methylene group of MTHF is located close to the redox-active N5 atom of FAD, TrmFO-tRNA docking model and active site structure, overview); Thermotoga maritima [Nishimasu 2009]
- 5,10-methylenetetrahydrofolate + tRNA UpsiC + FADH2 -> tetrahydrofolate + tRNA TpsiC + FAD; Bacillus subtilis, Enterococcus faecalis, Geobacillus stearothermophilus, Mycobacterium leprae, Mycobacterium tuberculosis, Clostridium acidi-urici, Clostridium botulinum, Rickettsia sp., Bacillus anthracis, Treponema palladium [Delk 1976, Delk 1980, Chernyshev 2007, Urbonavicius 2005, Hamdane 2011a, Hamdane 2011b]
- 5,10-methylenetetrahydrofolate + tRNA UpsiC + NADH -> tetrahydrofolate + tRNA TpsiC + NAD+; Bacillus subtilis [Hamdane 2010]
- 5,10-methylenetetrahydrofolate + uracil54 in tRNA + FADH2 -> tetrahydrofolate + 5-methyluracil54 in tRNA + FAD; Thermus thermophilus [Yamagami 2016]
- N5,N10-methylenetetrahydrofolate + tRNA containing uridine at position 54 + FADH2 -> tetrahydrofolate + tRNA containing ribothymidine at position 54 + FAD; Thermotoga maritima [Cicmil 2008]
- S-adenosyl-L-methionine + tRNAPhe containing uridine at position 54 -> S-adenosyl-L-homocysteine + tRNAPhe containing ribothymidine at position 54; Thermus thermophilus, Thermus thermophilus DSM 579 [Yamagami 2012]
- S-adenosyl-L-methionine + tRNAPhe mutant A58G containing uridine at position 54 -> S-adenosyl-L-homocysteine + tRNAPhe mutant A58G containing ribothymidine at position 54; Thermus thermophilus, Thermus thermophilus DSM 579 [Yamagami 2012]
- S-adenosyl-L-methionine + tRNAPhe mutant A58U containing uridine at position 54 -> S-adenosyl-L-homocysteine + tRNAPhe mutant A58U containing ribothymidine at position 54; Thermus thermophilus, Thermus thermophilus DSM 579 [Yamagami 2012]
- S-adenosyl-L-methionine + tRNAPhe mutant G57A containing uridine at position 54 -> S-adenosyl-L-homocysteine + tRNAPhe mutant G57A containing ribothymidine at position 54; Thermus thermophilus, Thermus thermophilus DSM 579 [Yamagami 2012]
- S-adenosyl-L-methionine + tRNAPhe nucleotides 18-76 containing uridine at position 54 -> S-adenosyl-L-homocysteine + tRNAPhe nucleotides 18-76 containing ribothymidine at position 54; Thermus thermophilus [Yamagami 2012]
- S-adenosyl-L-methionine + tRNAPhe nucleotides 44-76 containing uridine at position 54 -> S-adenosyl-L-homocysteine + tRNAPhe nucleotides 44-76 containing ribothymidine at position 54; Thermus thermophilus [Yamagami 2012]
- S-adenosyl-L-methionine + tRNAPhe with deletions of aminoacyl stem and D-arm containing uridine at position 54 -> S-adenosyl-L-homocysteine + tRNAPhe with deletions of aminoacyl stem and D-arm containing ribothymidine at position 54; Thermus thermophilus [Yamagami 2012]
- S-adenosyl-L-methionine + tRNAPhe with deletions of aminoacyl stem containing uridine at position 54 -> S-adenosyl-L-homocysteine + tRNAPhe with deletions of aminoacyl stem containing ribothymidine at position 54; Thermus thermophilus [Yamagami 2012]
- S-adenosyl-L-methionine + tRNAPhe with deletions of anticodon arm containing uridine at position 54 -> S-adenosyl-L-homocysteine + tRNAPhe with deletions of anticodon armand D-arm containing ribothymidine at position 54; Thermus thermophilus [Yamagami 2012]
- S-adenosyl-L-methionine + tRNAPhe with deletions of D-arm containing uridine at position 54 -> S-adenosyl-L-homocysteine + tRNAPhe with deletions of D-arm containing ribothymidine at position 54; Thermus thermophilus [Yamagami 2012]

Cofactors:
- FAD (contains tightly bound flavin); Bacillus subtilis [Urbonavicius 2005]
- FAD (dependent on); Thermotoga maritima [Cicmil 2008]
- FAD (dependent on, recognition and binding structure, overview); Thermotoga maritima [Nishimasu 2009]
- FADH2; Bacillus subtilis, Enterococcus faecalis, Geobacillus stearothermophilus, Mycobacterium leprae, Mycobacterium tuberculosis, Clostridium acidi-urici, Clostridium botulinum, Rickettsia sp., Bacillus anthracis, Treponema palladium [Delk 1979, Delk 1980, Chernyshev 2007]
- FADH2 (using spectroscopic characterization it is shown that TrmFO stabilizes the protonated semiquinone FADH and a catalytic intermediate containing most likely both methylenetetrahydrofolate and an FAD reduced form. TrmFO, in the absence of tRNA, maintains an insulated active site that locks up the methyl donor and protects the reduced forms of the flavin from deleterious oxidative reactions); Bacillus subtilis [Hamdane 2011a]
- NADH (is used in the assay as electron donor); Bacillus subtilis [Hamdane 2010]
- NADPH; Bacillus subtilis, Enterococcus faecalis [Delk 1976]

KM:
- 0.0011 mM for tRNAPhe containing uridine at position 54 (pH not specified in the publication, 60°C); Thermus thermophilus [Yamagami 2012]
- 0.0012 mM for tRNAPhe with deletions of anticodon arm containing uridine at position 54 (pH not specified in the publication, 60°C); Thermus thermophilus [Yamagami 2012]
- 0.0013 mM for tRNAPhe mutant A58U containing uridine at position 54 (pH not specified in the publication, 60°C); Thermus thermophilus [Yamagami 2012]
- 0.0013 mM for tRNAPhe with deletions of aminoacyl stem containing uridine at position 54 (pH not specified in the publication, 60°C); Thermus thermophilus [Yamagami 2012]
- 0.0015 mM for tRNAPhe with deletions of D-arm containing uridine at position 54 (pH not specified in the publication, 60°C); Thermus thermophilus [Yamagami 2012]
- 0.0019 mM for tRNAPhe with deletions of aminoacyl stem and D-arm containing uridine at position 54 (pH not specified in the publication, 60°C); Thermus thermophilus [Yamagami 2012]
- 0.0021 mM for tRNAPhe mutant G57A containing uridine at position 54 (pH not specified in the publication, 60°C); Thermus thermophilus [Yamagami 2012]
- 0.0022 mM for tRNAPhe mutant A58G containing uridine at position 54 (pH not specified in the publication, 60°C); Thermus thermophilus [Yamagami 2012]
- 0.0026 mM for tRNAPhe nucleotides 44-76 containing uridine at position 54 (pH not specified in the publication, 60°C); Thermus thermophilus [Yamagami 2012]
- 0.0045 mM for tRNAPhe nucleotides 18-76 containing uridine at position 54 (pH not specified in the publication, 60°C); Thermus thermophilus [Yamagami 2012]
- 0.5 mM for 5,10-methylenetetrahydrofolate; Enterococcus faecalis [Delk 1980]

Specific activity:
- 0.1 µmol/min/mg; Enterococcus faecalis [Delk 1979, Delk 1980]

Function:
- physiological function (a gene disruption strain does show any growth retardation at 70°C, but shows a slow-growth phenotype at 50°C with an increase in 2'-O-methylguanosine at position 18 and decrease in N1-methyladenosine at position 58 in the tRNA mixture from the mutant strain at 50°C. The protein synthesis activity of the mutant strain is inferior to that of the wild-type strain at 50°C); Thermus thermophilus [Yamagami 2016]

Localisation:
- cytoplasm; Enterococcus faecalis [Delk 1976]

Variants:
- C193A (mutant is nearly as active as the wild-type enzyme); Bacillus subtilis [Hamdane 2011b]
- C223A (site-directed mutagenesis, almost inactive mutant); Thermotoga maritima [Nishimasu 2009]
- C226A (mutant loses both the tRNA methylation activity and the capacity to form a covalent complex with the 5-FU-mini-RNA); Bacillus subtilis [Hamdane 2011b]
- C51A (site-directed mutagenesis, almost inactive mutant); Thermotoga maritima [Nishimasu 2009]
- C53A (mutant is inactive but like the wild-type enzyme, mutant C53A is capable of forming a covalent complex with a 5-fluorouridine-containing mini-RNA. Mutation of Cys-53 changes the accessibility of the FAD-binding site and impairs the conformational stability of TrmFO); Bacillus subtilis [Hamdane 2011b]
- C53A/C226A (as for the single C226A mutant, no protein-RNA covalent complex is detectable with the double mutant); Bacillus subtilis [Hamdane 2011b]
- E341A (site-directed mutagenesis, the active mutant shows a decrease in both FAD binding and methylation activity compared to the wild-type enzyme); Thermotoga maritima [Nishimasu 2009]
- H308A (site-directed mutagenesis, the mutant shows 57% of wild-type enzyme activity compared to the wild-type enzyme); Thermotoga maritima [Nishimasu 2009]
- K282A (site-directed mutagenesis, almost inactive mutant); Thermotoga maritima [Nishimasu 2009]
- K287A (site-directed mutagenesis, almost inactive mutant); Thermotoga maritima [Nishimasu 2009]
- K409A (site-directed mutagenesis, the mutant shows decreased activity compared to the wild-type enzyme); Thermotoga maritima [Nishimasu 2009]
- K410A (site-directed mutagenesis, the mutant shows decreased activity compared to the wild-type enzyme); Thermotoga maritima [Nishimasu 2009]
- N310A (site-directed mutagenesis, the mutant shows 23% of wild-type enzyme activity compared to the wild-type enzyme); Thermotoga maritima [Nishimasu 2009]
- R312G (mutant isolated after cloning is found to be defective in tRNA methylation, with an activity corresponding only to 40% that of the wild-type enzyme); Bacillus subtilis [Hamdane 2010]
- R97A (site-directed mutagenesis, the mutant shows decreased activity compared to the wild-type enzyme); Thermotoga maritima [Nishimasu 2009]
- S54A (mutant is nearly as active as the wild-type enzyme); Bacillus subtilis [Hamdane 2011b]
- W283A (site-directed mutagenesis, the mutant shows slightly decreased activity); Thermotoga maritima [Nishimasu 2009]

Molecular weight:
- 33600 Da (untagged protein); Bacillus subtilis [Hamdane 2010]
- 47900 Da (His-tagged fusion protein); Bacillus subtilis [Hamdane 2010]

pH optimum:
- 7.5 (assay at); Bacillus subtilis [Hamdane 2011a, Hamdane 2010]
- 8 (assay at); Bacillus subtilis [Hamdane 2011b]
- 9; Bacillus subtilis, Enterococcus faecalis [Delk 1976]

Temperature optimum:
- 25 °C (assay at); Bacillus subtilis [Hamdane 2011b]
- 37 °C (assay at); Bacillus subtilis [Hamdane 2011a, Hamdane 2010]
- 60 °C (assay at); Thermotoga maritima [Nishimasu 2009]

Stability:
- enzyme requires FAD+ for stability; Enterococcus faecalis [Delk 1979]

Crystal structure:
- free TrmFO or bound to tetrahydrofolate-bound or glutathione, addition of GSH greatly improves the quality of the crystals, X-ray diffraction structure determinationand analysis at 2.1 A, 1.6 A, and 1.05 A resolutions, respectively; Thermotoga maritima [Nishimasu 2009]
- purified recombinant enzyme, from 25% v/v PEG 4000, 100 mM NaCl and sodium citrate buffer, pH 5.0, at 291 K using the hanging-drop vapor-diffusion method in 0.0016 ml with 8 mg/ml protein, 7 days, X-ray diffraction structure determination and analysis at 2.6 A resolution; Thermotoga maritima [Cicmil 2008]

Cloning:
- expressed in Escherichia coli as a His-tagged fusion protein; Bacillus subtilis [Hamdane 2011a]
- expression in Escherichia coli; Thermotoga maritima [Nishimasu 2009]
- overexpression in Escherichia coli strain BL21(DE3); Thermotoga maritima [Cicmil 2008]
- the encoded recombinant protein contains tightly bound flavin and is active in Escherichia coli mutant lacking m5U-54 in tRNAs and in vitro using T7 tRNA transcript as substrate; Bacillus subtilis [Urbonavicius 2005]
- untagged N-terminus and C-terminus (His)6-tagged TrmFO from Bacillus subtilis is expressed in Escherichia coli. The tag does not significantly alter the expression level, flavin content, activity and secondary structure of the protein; Bacillus subtilis [Hamdane 2010]

Purification:
- purified to homogeneity by metal affinity or ion exchange and heparin affinity, respectively, followed by gel filtration; Bacillus subtilis [Hamdane 2010]
- recombinant enzyme from Escherichia coli strain BL21(DE3) by anion and cation exchange chromatography and gel filtration to over 95% purity; Thermotoga maritima [Cicmil 2008]
- recombinant enzyme from Escherichia coli to homogeneity; Thermotoga maritima [Nishimasu 2009]
- using Ni-NTA chromatography; Bacillus subtilis [Hamdane 2011a]

Application:
- medicine (human pathogen, target for new antibiotics); Geobacillus stearothermophilus, Mycobacterium leprae, Mycobacterium tuberculosis, Clostridium acidi-urici, Clostridium botulinum, Rickettsia sp., Bacillus anthracis, Treponema palladium [Chernyshev 2007]

Names used:
- FDRTS; Geobacillus stearothermophilus, Mycobacterium leprae, Mycobacterium tuberculosis, Clostridium acidi-urici, Clostridium botulinum, Rickettsia sp., Bacillus anthracis, Treponema palladium [Chernyshev 2007]
- folate-dependent ribothymidyl synthase; Geobacillus stearothermophilus, Mycobacterium leprae, Mycobacterium tuberculosis, Clostridium acidi-urici, Clostridium botulinum, Rickettsia sp., Bacillus anthracis, Treponema palladium [Chernyshev 2007]
- folate-dependent tRNA methyltransferase; Bacillus subtilis [Hamdane 2011a, Hamdane 2011b]
- folate/FAD-dependent tRNA T54 methyltransferase; Thermotoga maritima [Nishimasu 2009]
- TRMFO; Bacillus subtilis, Thermotoga maritima, Thermus thermophilus [Urbonavicius 2005, Cicmil 2008, Nishimasu 2009, Hamdane 2011a, Hamdane 2011b, Hamdane 2010, Yamagami 2012, Yamagami 2016]
- tRNA:m5U-54 MTase; Bacillus subtilis [Urbonavicius 2005]

References:
[Delk 1976] Delk, A.S.; Romeo, J.M.; Nagle, D.P.; Rabinowitz, J.C. Biosynthesis of ribothymidine in the transfer RNA of Streptococcus faecalis and Bacillus subtilis. A methylation of RNA involving 5,10-methylenetetrahydrofolate (1976), J. Biol. Chem., 251, 7649-7656.
[Delk 1979] Delk, A.S.; Nagle, D.P.; Rabinowitz, J.C. The methylenetetrahydrofolate-mediated biosynthesis of ribothymidine in the transfer-RNA of Streptococcus faecalis: incorporation of hydrogen from solvent into the methyl moiety (1979), Biochem. Biophys. Res. Commun., 86, 244-251.
[Delk 1980] Delk, A.S.; Nagle, D.P.; Rabinowitz, J.C. Methylenetetrahydrofolate-dependent biosynthesis of ribothymidine in transfer RNA of Streptococcus faecalis. Evidence for reduction of the 1-carbon unit by FADH2 (1980), J. Biol. Chem., 255, 4387-4390.
[Chernyshev 2007] Chernyshev, A.; Fleischmann, T.; Kohen, A. Thymidyl biosynthesis enzymes as antibiotic targets (2007), Appl. Microbiol. Biotechnol., 74, 282-289.
[Urbonavicius 2005] Urbonavicius, J.; Skouloubris, S.; Myllykallio, H.; Grosjean, H. Identification of a novel gene encoding a flavin-dependent tRNA:m5U methyltransferase in bacteria -evolutionary implications (2005), Nucleic Acids Res., 33, 3955-3964.
[Cicmil 2008] Cicmil, N. Crystallization and preliminary X-ray crystallographic characterization of TrmFO, a folate-dependent tRNA methyltransferase from Thermotoga maritima (2008), Acta Crystallogr. Sect. F, 64, 193-195.
[Nishimasu 2009] Nishimasu, H.; Ishitani, R.; Yamashita, K.; Iwashita, C.; Hirata, A.; Hori, H.; Nureki, O. Atomic structure of a folate/FAD-dependent tRNA T54 methyltransferase (2009), Proc. Natl. Acad. Sci. USA, 106, 8180-8185.
[Hamdane 2011a] Hamdane, D.; Guerineau, V.; Un, S.; Golinelli-Pimpaneau, B. A catalytic intermediate and several flavin redox states stabilized by folate-dependent tRNA methyltransferase from Bacillus subtilis (2011), Biochemistry, 50, 5208-5219.
[Hamdane 2011b] Hamdane, D.; Argentini, M.; Cornu, D.; Myllykallio, H.; Skouloubris, S.; Hui-Bon-Hoa, G.; Golinelli-Pimpaneau, B. Insights into folate/FAD-dependent tRNA methyltransferase mechanism: role of two highly conserved cysteines in catalysis (2011), J. Biol. Chem., 286, 36268-36280.
[Hamdane 2010] Hamdane, D.; Skouloubris, S.; Myllykallio, H.; Golinelli-Pimpaneau, B. Expression and purification of untagged and histidine-tagged folate-dependent tRNA:m5U54 methyltransferase from Bacillus subtilis (2010), Protein Expr. Purif., 73, 83-89.
[Yamagami 2012] Yamagami, R.; Yamashita, K.; Nishimasu, H.; Tomikawa, C.; Ochi, A.; Iwashita, C.; Hirata, A.; Ishitani, R.; Nureki, O.; Hori, H. The tRNA recognition mechanism of folate/FAD-dependent tRNA methyltransferase (TrmFO) (2012), J. Biol. Chem., 287, 42480-42494.
[Yamagami 2016] Yamagami, R.; Tomikawa, C.; Shigi, N.; Kazayama, A.; Asai, S.; Takuma, H.; Hirata, A.; Fourmy, D.; Asahara, H.; Watanabe, K.; Yoshizawa, S.; Hori, H. Folate-/FAD-dependent tRNA methyltransferase from Thermus thermophilus regulates other modifications in tRNA at low temperatures (2016), Genes Cells, 21, 740-754 .